Metabolic pathway of phenylpropanoids in plants
Asparagus Decline and Replant Problem: Autotoxicity, Autotoxic Substances, and Their Biological Functions. Hisashi Kato-Noguchi, et al. Biology (Basel). 2026 Apr;15(7). PMC13072188, F6

Metabolic pathway of phenylpropanoids in plants. PAL; Phenylalanine ammonia-lyase, C4H; Cinnamate 4-hydroxylase, 4CL; 4-Coumarate-CoA ligase, C3H; p-Coumarate 3-hydroxylase, COMT; Caffeic acid O-methyltransferase
